# UDP-N-acetylmuramoyl-tripeptide---D-alanyl-D-alanine ligase
EC 6.3.2.10
Class: Ligases > Forming carbon-nitrogen bonds > Acid-D-amino-acid ligases (peptide synthases)
Systematic name: UDP-N-acetylmuramoyl-L-alanyl-D-glutamyl-L-lysine:D-alanyl-D-alanine ligase (ADP-forming)
Also called: MurF synthetase; UDP-N-acetylmuramoyl-L-alanyl-D-glutamyl-L-lysyl-D-alanyl-D-alanine synthetase; UDP-N-acetylmuramoylalanyl-D-glutamyl-lysine-D-alanyl-D-alanine ligase; uridine diphosphoacetylmuramoylpentapeptide synthetase; UDPacetylmuramoylpentapeptide synthetase; UDP-MurNAc-L-Ala-D-Glu-L-Lys:D-Ala-D-Ala ligase

## Reaction
- ATP + UDP-N-acetylmuramoyl-L-alanyl-gamma-D-glutamyl-L-lysine + D-alanyl-D-alanine = ADP + phosphate + UDP-N-acetylmuramoyl-L-alanyl-gamma-D-glutamyl-L-lysyl-D-alanyl-D-alanine

## Reactions in KEGG
- ATP + UDP-N-acetylmuramoyl-L-alanyl-gamma-D-glutamyl-meso-2,6-diaminopimelate + D-Alanyl-D-alanine <=> ADP + Orthophosphate + UDP-N-acetylmuramoyl-L-alanyl-D-glutamyl-6-carboxy-L-lysyl-D-alanyl-D-alanine (R04617)
- ATP + UDP-N-acetylmuramoyl-L-alanyl-gamma-D-glutamyl-L-lysine + D-Alanyl-D-alanine <=> ADP + Orthophosphate + UDPMurNAc(oyl-L-Ala-D-gamma-Glu-L-Lys-D-Ala-D-Ala) (R04573)

## Substrates
- ATP; UDP-N-acetylmuramoyl-L-alanyl-gamma-D-glutamyl-L-lysine; D-alanyl-D-alanine

## Products
- ADP; phosphate; UDP-N-acetylmuramoyl-L-alanyl-gamma-D-glutamyl-L-lysyl-D-alanyl-D-alanine

## Pathways
- Lysine biosynthesis (map00300)
- Peptidoglycan biosynthesis (map00550)
- Metabolic pathways (map01100)

## Comment
- Involved with EC 6.3.2.4 (D-alanine---D-alanine ligase), EC 6.3.2.7 (UDP-N-acetylmuramoyl-L-alanyl-D-glutamate---L-lysine ligase) or EC 6.3.2.13 (UDP-N-acetylmuramoyl-L-alanyl-D-glutamate---2,6-diaminopimelate ligase), EC 6.3.2.8 (UDP-N-acetylmuramate---L-alanine ligase) and EC 6.3.2.9 (UDP-N-acetylmuramoyl-L-alanine---D-glutamate ligase) in the synthesis of a cell-wall peptide (click here) for diagram. This enzyme also catalyses the reaction when the C-terminal residue of the tripeptide is meso-2,6-diaminoheptanedioate (acylated at its L-centre), linking the D-Ala-D-Ala to the carboxy group of the L-centre. This activity was previously attributed to EC 6.3.2.15, which has since been deleted.

## Orthologs
- UDP-N-acetylmuramoyl-tripeptide--D-alanyl-D-alanine ligase (murF, K01929): E. coli murF
- Alr-MurF fusion protein (alr-murF, K01798)
- MurE/MurF fusion protein (murEF, K15792)

## History
- EC 6.3.2.10 created 1965, modified 2002

## References
- Ito E and Strominger JL. Enzymatic synthesis of the peptide in bacterial uridine nucleotides. II. Enzymatic synthesis and addition of D-alanyl-D-alanine. J Biol Chem 237:2696-2703 (1962)
- van Heijenoort J. Recent advances in the formation of the bacterial peptidoglycan monomer unit. Nat Prod Rep 18:503-19 (2001) PMID:11699883
